References for The Outer Membrane Auxiliary (OMA) Protein Family (TC 1.B.18)

Arrecubieta, C., T.C. Hammarton, B. Barrett, S. Chareonsudjai, N. Hodson, D. Rainey, and I.S. Roberts. (2001). The transport of group 2 capsular polysaccharides across the periplasmic space in Escherichia coli. J. Biol. Chem. 276: 4245-4250.
Beis, K., R.F. Collins, R.C. Ford, A.B. Kamis, C. Whitfield, and J.H. Naismith. (2004). Three-dimensional structure of Wza, the protein required for translocation of Group 1 capcular polysaccharide across the outer membrane of Escherichia coli. J. Biol. Chem. 279: 28227-28232.
Bianco, M.I., M. Jacobs, S.R. Salinas, A.G. Salvay, M.V. Ielmini, and L. Ielpi. (2014). Biophysical characterization of the outer membrane polysaccharide export protein and the polysaccharide co-polymerase protein from Xanthomonas campestris. Protein Expr Purif 101: 42-53.
Collins, R.F. and J. P. Derrick. (2007). Wza: a new structural paradigm for outer membrane secretory proteins? Trends Microbiol. 15: 96-100.
Collins, R.F., K. Beis, C. Dong, C.H. Botting, C. McDonnell, R.C. Ford, B.R. Clarke, C. Whitfield, and J.H. Naismith. (2007). The 3D structure of a periplasm-spanning platform required for assembly of group 1 capsular polysaccharides in Escherichia coli. Proc. Natl. Acad. Sci. USA 104: 2390-2395.
Cuthbertson, L., I.L. Mainprize, J.H. Naismith, and C. Whitfield. (2009). Pivotal roles of the outer membrane polysaccharide export and polysaccharide copolymerase protein families in export of extracellular polysaccharides in gram-negative bacteria. Microbiol. Mol. Biol. Rev. 73: 155-177.
Dong, C., K. Beis, J. Nesper, A.L. Brunkan-Lamontagne, B.R. Clarke, C. Whitfield, and J.H. Naismith. (2006). Wza the translocon for E. coli capsular polysaccharides defines a new class of membrane protein. Nature 444: 226-229.
Drummelsmith, J. and C. Whitfield. (2000). Translocation of group 1 capsular polysaccharide to the surface of Escherichia coli requires a multimeric complex in the outer membrane. EMBO J. 19: 57-66.
Hashimoto, Y., N. Li, H. Yokoyama, and T. Ezaki. (1993). Complete nucleotide sequence and molecular characterization of ViaB region encoding Vi antigen in Salmonella typhi. J. Bacteriol. 175: 4456-4465.
Huang, J., and M. Schell. (1995). Molecular characterization of the eps gene cluster of Pseudomonas solanacearum and its transcriptional regulation at a single promoter. Mol. Microbiol. 16: 977-989.
Kroll, J.S., B. Loynds, L.N. Brophy, and E.R. Moxon. (1990). The bex locus in encapsulated Haemophilus influenzae: a chromosomal region involved in capsule polysaccharide export. Mol. Microbiol. 4: 1853-1862.
Larue, K., R.C. Ford, L.M. Willis, and C. Whitfield. (2011). Functional and structural characterization of polysaccharide co-polymerase proteins required for polymer export in ATP-binding cassette transporter-dependent capsule biosynthesis pathways. J. Biol. Chem. 286: 16658-16668.
Mahendran, K.R., A. Niitsu, L. Kong, A.R. Thomson, R.B. Sessions, D.N. Woolfson, and H. Bayley. (2017). A monodisperse transmembrane α-helical peptide barrel. Nat Chem 9: 411-419.
Marczak, M., A. Mazur, J.E. Krol, W.I. Gruszecki, and A. Skorupska. (2006). Lipoprotein PssN of Rhizobium leguminosarum bv. trifolii: Subcellular localization and possible involvement in exopolysaccharide export. J. of Bacteriol. 188(19): 6943-6952.
McNulty, C., J. Thompson, B. Barrett, L. Lord, C. Andersen, and I.S. Roberts. (2006). The cell surface expression of group 2 capsular polysaccharides in Escherichia coli: the role of KpsD, RhsA and a multi-protein complex at the pole of the cell. Mol. Microbiol. 59: 907-922.
Nadler, C., S. Koby, A. Peleg, A.C. Johnson, K.C. Suddala, K. Sathiyamoorthy, B.E. Smith, M.A. Saper, and I. Rosenshine. (2012). Cycling of Etk and Etp phosphorylation states is involved in formation of group 4 capsule by Escherichia coli. PLoS One 7: e37984.
Nesper, J., C.M.D. Hill, A. Paiment, G. Harauz, K. Beis, J.H. Naismith, and C. Whitfield. (2003). Translocation of group 1 capsular polysaccharide in Escherichia coli serotype K30. Structure and functional analysis of the outer membrane lipoprotein Wza. J. Biol. Chem. 278: 49763-49772.
Nickerson, N.N., I.L. Mainprize, L. Hampton, M.L. Jones, J.H. Naismith, and C. Whitfield. (2014). Trapped translocation intermediates establish the route for export of capsular polysaccharides across Escherichia coli outer membranes. Proc. Natl. Acad. Sci. USA 111: 8203-8208.
Paulsen, I.T., A.M. Beness, and M.H. Saier, Jr. (1997). Computer-based analyses of the protein constituents of transport systems catalyzing export of complex carbohydrates in bacteria. Microbiology 143: 2685-2699.
Peleg, A., Y. Shifrin, O. Ilan, C. Nadler-Yona, S. Nov, S. Koby, K. Baruch, S. Altuvia, M. Elgrably-Weiss, C.M. Abe, S. Knutton, M.A. Saper, and I. Rosenshine. (2005). Identification of an Escherichia coli operon required for formation of the O-antigen capsule. J. Bacteriol. 187: 5259-5266.
Pérez-Burgos, M., I. García-Romero, J. Jung, E. Schander, M.A. Valvano, and L. Søgaard-Andersen. (2020). Characterization of the Exopolysaccharide Biosynthesis Pathway in Myxococcus xanthus. J. Bacteriol. 202:.
Reid, A.N. and C. Whitfield. (2005). Functional analysis of conserved gene products involved in assembly of Escherichia coli capsules and exopolysaccharides: evidence for molecular recognition between Wza and Wzc for colanic acid biosynthesis. J. Bacteriology 187: 5470-5481.
Shrivastava, A., R.G. Rhodes, S. Pochiraju, D. Nakane, and M.J. McBride. (2012). Flavobacterium johnsoniae RemA is a mobile cell surface lectin involved in gliding. J. Bacteriol. 194: 3678-3688.